Type: protein
Organism: Homo sapiens

Curated causal relations that act on it:
1. CyclinA2/CDK2 (complex: CCNA2, CDK2) down-regulates the activity of [this protein] by phosphorylation at Thr21 (SGDAASStPPSTRFP), Ser372 (HQHSCCEsPTRLAQQ), Ser12 (RRRARVGsPSGDAAS).
  Evidence (PMID 23933132; in vitro): In vitro kinase assays showed that the S phase-associated Cdk2/cyclin A complex was able to phosphorylate Polμ. We identified Ser12, Thr21 (located in the BRCT domain) and Ser372 (located in loop1) as the target residues. Mutation of these residues to alanine indicated that Ser372 is the main phosphorylation site.Our evidences suggest that Polμ could be regulated in vivo by phosphorylation of the BRCT domain (Ser12/Thr21) and of Ser372, affecting the function of loop1.

Regulated entity: POLM
Identifier: Q9NP87
Protein name: DNA-directed DNA/RNA polymerase mu